phytofluene
Homo sapiens, Comparative Toxicogenomics Database, MeSH C003140

Interactions in context:
- [(all-E) phytoene co-treated with phytofluene] inhibits the reaction [Estradiol results in increased activity of ESR1 protein] (PMID 17051425)
- [(all-E) phytoene co-treated with phytofluene] inhibits the reaction [Estradiol results in increased activity of ESR2 protein] (PMID 17051425)
